Relations of Homo sapiens OR5AS1 in Comparative Toxicogenomics Database, through Pathway Commons
This database curates links between chemicals and genes. Its gene-to-gene pairs are inferred by rule, often only because both genes are linked to the same chemical, so the cited papers may not show a direct effect.

OR5AS1 is affected by CGP 52608 [PMID 28238834]; benzo[a]pyrene [PMID 27901495]; valproic acid [PMID 29154799].
OR5AS1 is in a complex with RORA.